MNXR159109: Phosphatidyl choline-sterolO-acyl transferase

Reaction: Lysophosphatidyl choline(plasmodium,C20:4) (MNXM1093305) + (chole)sterol ester (MNXM1094433) = Phosphatidyl choline(plasmodium,C16:0,C20:4) (MNXM1093829) + cholesterol (MNXM726122)
Not balanced or not checked.
Compounds:
- Lysophosphatidyl choline(plasmodium,C20:4) (MNXM1093305; biggM:lpchol_pf_20_4)
- (chole)sterol ester (MNXM1094433; biggM:xolest_16_0)
- Phosphatidyl choline(plasmodium,C16:0,C20:4) (MNXM1093829; biggM:pchol_pf_16_0_20_4)
- cholesterol (MNXM726122; chebi:16113), C27H46O, charge 0, SMILES CC(C)CCC[C@@H](C)[C@H]1CC[C@H]2[C@@H]3CC=C4C[C@@H](O)CC[C@]4(C)[C@H]3CC[C@]12C

The same reaction in each source database:
- BiGG LCAT1e_16_0_20_4 (Phosphatidyl choline-sterolO-acyl transferase): (chole)sterol ester + Lysophosphatidyl choline(plasmodium,C20:4) = Chsterol c + Phosphatidyl choline(plasmodium,C16:0,C20:4)
